conserved hypothetical protein (PA4870); also called ybiI

Organism: Pseudomonas aeruginosa PAO1
Location: Unknown
Specific function: zinc ion binding

Gene Ontology
Function: zinc ion binding